Olfr466 (MGI:MGI:3030300)
GO-CAM causal activity model. Organism: Mus musculus.

Annotated activities:
- Or9s18 acts causally upstream of or within sensory perception of smell [sequence alignment: PMID 14611657]
- Or9s18 acts causally upstream of or within G protein-coupled receptor signaling pathway [sequence alignment: PMID 14611657]
- Or9s18 has olfactory receptor activity [sequence alignment: PMID 14611657]
Other statements:
- Or9s18 (located in membrane) [sequence alignment: PMID 14611657]